MNXR193203: reaction in the MetaNetX namespace

Reaction: D-alanine (MNXM1105731) + a nascent peptidoglycan with (L-alanyl-gamma-D-glutamyl-meso-2,6-diaminopimeloyl-D-methionine) tetrapeptide (MNXM1134082) = D-methionine (MNXM1275) + a nascent peptidoglycan with (L-alanyl-gamma-D-glutamyl-meso-2,6-diaminopimeloyl-D-alanine) tetrapeptide (MNXM146520)
Not balanced or not checked.

The same reaction in each source database:
- MetaCyc RXN-21536: a nascent peptidoglycan with (L-alanyl-gamma-D-glutamyl-meso-2,6-diaminopimeloyl-D-alanine) tetrapeptide + D-methionine => a nascent peptidoglycan with (L-alanyl-gamma-D-glutamyl-meso-2,6-diaminopimeloyl-D-methionine) tetrapeptide + D-alanine
